ModelSEED model template for archaea, version 6. Each reaction is followed by the functional roles that bring it into a model.

UDP-N-acetyl-D-galactosamine + LacCer <=> UDP + GA2 (rxn02494; conditional)
UDP-galactose + GA2 <=> UDP + CPD-19631 (rxn03461; conditional)
CMP-N-acetylneuraminate + GD1a <=> CMP + H+ + GT1a (rxn03184; conditional)
UDP-N-acetyl-D-galactosamine + GD3 <=> UDP + GD2 (rxn03459; conditional)
UDP-galactose + GD2 <=> UDP + GD1b (rxn03460; conditional)
CMP-N-acetylneuraminate + GD1b <=> CMP + H+ + GT1b (rxn03466; conditional)

The pathway above is Glycosphingolipid biosynthesis - ganglio series.